SBML model, repository wikipathways/SARS-CoV-2-WikiPathways: WP5076
Converted automatically from a diagram. The converter did not recognize some arrows, so a reaction below may stand for an inhibition or another kind of link.

Publication: PMID 33713620

ACE2 is a regulator of the renin-angiotensin system. To perform this function, ACE2 is transported to the cell surface, where it is cleaved by disintegrin and ADAM17 to produce an enzymatically active soluble form of ACE2. This soluble form retains the SARS-CoV-2 binding site. SARS-CoV-2 bound to either soluble ACE2 or soluble ACE2 and vasopressin then uses receptor-mediated endocytosis by through either AT1 or AVPR1B, respectively.
This figure is based on the graphical abstract from [https://www.cell.com/cell/fulltext/S0092-8674(21)00283-X Yeung et al.].
[ARROW:id80abc9b3] Curved connections are not supported. [ARROW:idab71275d] Curved connections are not supported. [ARROW:ide4497430] Curved connections are not supported. [LINE:id5f19df3b] Invalid interaction type. [LINE:id5e025fa9] Invalid interaction type. [LINE:idbda85ec8] Invalid interaction type. [LINE:idc8983763] Invalid interaction type. [LINE:idf2233645] Invalid interaction type. [LINE:idadc90074] Invalid interaction type. [SARS-CoV-2:f9994] Shape can not be part of reaction. Tranforming to Unknown [SARS-CoV-2:b12bd] Shape can not be part of reaction. Tranforming to Unknown [SARS-CoV-2:efa1d] Shape can not be part of reaction. Tranforming to Unknown [SARS-CoV-2:b5377] Shape can not be part of reaction. Tranforming to Unknown [SARS-CoV-2:af1c2] Shape can not be part of reaction. Tranforming to Unknown [SARS-CoV-2:f3ca4] Shape can not be part of reaction. Tranforming to Unknown [:ef043] OVAL cannot be part of a complex. Skipping. [:cfe9a] OVAL cannot be part of a complex. Skipping. [Complex:c8b1c] Empty element is invalid [Complex:aab50] Empty element is invalid

Compartments: comp_0 (size 1); Receptor-mediated  endocytosis (size 1); default (size 1)

Species
- S1 [comp_0]: symbol species_0; initial 0
- sACE2 [default]: symbol species_1; initial 0; Ensembl ENSG00000130234
- ACE2 [Receptor-mediated  endocytosis]: symbol species_2; initial 0; Ensembl ENSG00000130234
- S1 [comp_0]: symbol species_3; initial 0
- sACE2 [comp_0]: symbol species_4; initial 0; Ensembl ENSG00000130234
- SARS-CoV-2 [comp_0]: symbol species_5; initial 0
- S1 [default]: symbol species_6; initial 0
- e4ee6 [default]: symbol species_7; initial 0
- a97b4 [default]: symbol species_8; initial 0
- sACE2 [comp_0]: symbol species_9; initial 0; Ensembl ENSG00000130234
- SARS-CoV-2 [default]: symbol species_10; initial 0
- SARS-CoV-2 [default]: symbol species_11; initial 0
- SARS-CoV-2 [default]: symbol species_12; initial 0
- Vasopressin [default]: symbol species_13; initial 0; HMDB HMDB01980
- Vasopressin [comp_0]: symbol species_14; initial 0; HMDB HMDB01980
- d878a [Receptor-mediated  endocytosis]: symbol species_15; initial 0
- c1962 [default]: symbol species_16; initial 0
- SARS-CoV-2 [default]: symbol species_17; initial 0
- S1 [default]: symbol species_18; initial 0
- ADAM17 [Receptor-mediated  endocytosis]: symbol species_19; initial 0; Ensembl ENSG00000151694
- c7481 [default]: symbol species_20; initial 0
- sACE2 [default]: symbol species_21; initial 0; Ensembl ENSG00000130234
- AGTR1 [Receptor-mediated  endocytosis]: symbol species_22; initial 0; Ensembl ENSG00000144891
- SARS-CoV-2 [comp_0]: symbol species_23; initial 0
- Vasopressin [default]: symbol species_24; initial 0; HMDB HMDB01980
- S1 [default]: symbol species_25; initial 0
- sACE2 [default]: symbol species_26; initial 0; Ensembl ENSG00000130234
- bb08d [Receptor-mediated  endocytosis]: symbol species_27; initial 0
- AVPR1B [Receptor-mediated  endocytosis]: symbol species_28; initial 0; Ensembl ENSG00000198049
- S1 [default]: symbol species_29; initial 0

Reactions
1. idf2233645: SARS-CoV-2 [default] (species_10) <=> S1 [default] (species_25)
2. idbda85ec8: SARS-CoV-2 [default] (species_17) <=> S1 [default] (species_29)
3. ideab72c9e (biochemical reaction): AVPR1B [Receptor-mediated  endocytosis] => bb08d [Receptor-mediated  endocytosis]
4. iddf79e4e8 (biochemical reaction): S1 [default] (species_6) + Vasopressin [default] (species_13) + sACE2 [default] (species_26) => c1962 [default]
5. id7040e5c9 (biochemical reaction): ACE2 [Receptor-mediated  endocytosis] => sACE2 [default] (species_26)
   catalyst: ADAM17 [Receptor-mediated  endocytosis]
6. idadc90074: SARS-CoV-2 [default] (species_12) <=> S1 [default] (species_6)
7. id5f19df3b: SARS-CoV-2 [comp_0] (species_23) <=> S1 [comp_0] (species_3)
8. ida9d4e59b (biochemical reaction): c1962 [default] => AVPR1B [Receptor-mediated  endocytosis]
9. id9a5d06ea (biochemical reaction): c7481 [default] => AGTR1 [Receptor-mediated  endocytosis]
10. idc8983763: SARS-CoV-2 [default] (species_11) <=> S1 [default] (species_18)
11. ide74f1465 (biochemical reaction): AGTR1 [Receptor-mediated  endocytosis] => d878a [Receptor-mediated  endocytosis]
12. id6f724aae (biochemical reaction): a97b4 [default] + sACE2 [default] (species_26) => c7481 [default]
13. id5e025fa9: SARS-CoV-2 [comp_0] (species_5) <=> S1 [comp_0] (species_0)